Organism: Homo sapiens

Regulation collected from pathway and interaction resources:
- AKT1 (RAC-alpha serine/threonine-protein kinase) activates [this gene product] [ACSN, Wang; PMID 10722653, 10949026, 11715018, 11756412, 11923280, 15169778, 15808505, 16697215, 17052453, 17680028, 18372248, 18570873, 18636226, 20138985, 20214616, 20398329, 20832730, 9812896]
- RAF1 (RAF proto-oncogene serine/threonine-protein kinase) activates [this gene product] [HINT, HPRD, IntAct, LMPID, PhosphoPoint, Wang; PMID 25852190, 26496610, 32707033, 33961781, 35271311, 36931259, 37045861, 8702721, 11697890, 17979178, 20679480, 8601312]
- YWHAE (14-3-3 protein epsilon) activates [this gene product] [HINT, HPRD, IntAct, Lit-BM-17, SPIKE, Wang; PMID 26496610, 33961781, 35271311, 36931259, 12507503, 7615088, 20936779, 17979178]
- ARAF (Serine/threonine-protein kinase A-Raf) activates [this gene product] [HINT, Wang; PMID 25852190, 26496610, 32707033, 33961781, 35271311, 36931259]
- BRAF (Serine/threonine-protein kinase B-raf) activates [this gene product] [HINT, HPRD, IntAct, PhosphoPoint, Wang; PMID 32707033, 33961781, 35271311, 36931259, 8668348, 35512704]
- ABL1 (Tyrosine-protein kinase ABL1) acts on [this gene product] [HINT, HPRD, PhosphoPoint, SPIKE; PMID 15696159, 25852190, 33961781, 35271311, 17145710]
- CDK16 (Cyclin-dependent kinase 16) acts on [this gene product] [HINT, HPRD, PhosphoPoint; PMID 32707033, 35271311, 36931259, 9197417, 9799109]
- MAP3K3 (Mitogen-activated protein kinase kinase kinase 3) acts on [this gene product] [CancerCellMap, HINT, HPRD, IntAct, NetPath, PhosphoPoint, SPIKE, Wang; PMID 14743216, 32707033, 33961781, 36931259, 17145710]
- YWHAG (14-3-3 protein gamma) activates [this gene product] [HINT, HPRD, Wang; PMID 15324660, 26496610, 33961781, 35271311, 36931259]
- MAP3K5 (Mitogen-activated protein kinase kinase kinase 5) acts on [this gene product] [HINT, HPRD, IntAct, Lit-BM-17, PhosphoPoint, SPIKE; PMID 15023544, 17700517, 33961781, 17145710]
- MARK4 (MAP/microtubule affinity-regulating kinase 4) acts on [this gene product] [HINT, HPRD, IntAct, PhosphoPoint, SPIKE; PMID 14676191, 16959763, 36931259, 17145710]
- NEK1 (Serine/threonine-protein kinase Nek1) acts on [this gene product] [HINT, HPRD, InnateDB, IntAct, PhosphoPoint, SPIKE; PMID 14690447, 33961781, 35271311, 17145710]
- YWHAB (14-3-3 protein beta/alpha) activates [this gene product] [HINT, Wang; PMID 24255178, 26496610, 33961781, 35271311]
- YWHAQ (14-3-3 protein theta) activates [this gene product] [HINT, InnateDB, Wang; PMID 26496610, 33961781, 35271311, 21827211]
- YWHAZ (14-3-3 protein zeta/delta) activates [this gene product] [HINT, Wang; PMID 26496610, 33961781, 35271311, 36931259]
- BCR (Breakpoint cluster region protein) acts on [this gene product] [HINT, HPRD, PhosphoPoint; PMID 33961781, 36931259, 16045749]
- PRKCI (Protein kinase C iota type) acts on [this gene product] [HINT, HPRD, IntAct, PhosphoPoint, SPIKE; PMID 14676191, 36931259, 17145710]
- CHEK1 (Serine/threonine-protein kinase Chk1) activates [this gene product] [HINT, Wang; PMID 33961781, 36931259]
- CSNK1E (Casein kinase I isoform epsilon) activates [this gene product] [HINT, IntAct, SPIKE, Wang; PMID 19860830, 36931259]
- KSR1 (Kinase suppressor of Ras 1) activates [this gene product] [HINT, Wang; PMID 33961781, 36931259]
- PRKCD (Protein kinase C delta type) acts on [this gene product] [Kinexus, iPTMnet; PMID 12893264, 9705322]
- RIMS1 (Regulating synaptic membrane exocytosis protein 1) activates [this gene product] [CA1, Cui2007, HINT, HPRD, Lit-BM-17, Wang; PMID 12871946, 37207277]
- CSNK1A1 (Casein kinase I isoform alpha) activates [this gene product] [SPIKE, Wang; PMID 19860830]
- MAPK8 (Mitogen-activated protein kinase 8) activates [this gene product] [ACSN, Wang; PMID 15071501]
- MST1R (Macrophage-stimulating protein receptor) acts on [this gene product] [CancerCellMap, HPRD, NetPath, PhosphoPoint, Wang; PMID 12919677]
- PDPK1 (3-phosphoinositide-dependent protein kinase 1) activates [this gene product] [HPRD, PhosphoPoint, SPIKE, Wang; PMID 12177059]
- PRKACA (cAMP-dependent protein kinase catalytic subunit alpha) activates [this gene product] [Kinexus, PhosphoNetworks, Wang; PMID 12893264]
- PRKCA (Protein kinase C alpha type) activates [this gene product] [NetworKIN, Wang; PMID 17570479]
- PRKD1 (Serine/threonine-protein kinase D1) activates [this gene product] [CA1, Cui2007, Wang; PMID 11784866]
- SDK1 (Protein sidekick-1) acts on [this gene product] [PhosphoSite, phosphoELM; PMID 9705322]
- SRC (Proto-oncogene tyrosine-protein kinase Src) acts on [this gene product] [HPRD, PhosphoPoint; PMID 8702721]
- Signalling regulators without a cited paper, each activates [this gene product]: BMX, CLK2, CSNK1D, CSNK1G1, CSNK1G2, CSNK1G3, DYRK2, FGR, HRAS, KRAS, NEK2, NRAS, PKN1, PPP2CA, PPP2R1A, PPP2R2A, PTK2B, RPS6KA2, SCYL2, SFN [Wang]; DYRK4, PRKCZ, RIOK1, TBK1, YES1 [PhosphoNetworks, Wang]
- Signalling regulators without a cited paper, each inhibits [this gene product]: MAPK1, MAPK3, PIN1, PPP2R2B [Wang]
- Signalling regulators without a cited paper, each acts on [this gene product]: PDK1 [PhosphoPoint]
- AR (Androgen receptor) regulates transcription of [this gene product] [HTRIdb; PMID 20610535]
- Transcription factors without a cited paper, each regulates transcription of [this gene product]: E2F4 [PAZAR, RegNetwork, TRED, DoRothEA confidence A]
- Phosphorylation at Ser58 by PRKACA [KEA; PMID 12893264]; PRKCD [KEA; PMID 12893264]
- Phosphorylation at Ser59 by SDK1 [KEA; PMID 9705322]
- Binding partners, no direction known: AKT1S1 [HINT, IntAct; PMID 12524439, 33961781, 35271311, 36931259]; ATXN1 [HINT, IntAct; PMID 33961781, 32814053]; CAMKK1 [DOMINO, HINT, IntAct, SPIKE; PMID 18242179, 32707033, 36931259]; CBL [HINT, IntAct; PMID 33961781, 36931259, 11697890]; CDC25B [HINT, HPRD, IntAct, Lit-BM-17, MPPI, SPIKE, Wang; PMID 10713667, 16672277, 26496610, 33961781, 36931259]; CDC25C [HINT, HPRD, Wang; PMID 27880917, 28330616, 33961781, 35271311, 36931259, 10330186, 9278512]; CDK14 [HINT, IntAct, Lit-BM-17, SPIKE; PMID 16775625, 33961781, 36931259, 17145710]; CNKSR1 [CA1, Cui2007, Wang; PMID 10643560, 9115393]; EPB41L3 [HINT, HPRD, Lit-BM-17, SPIKE; PMID 11996670, 15116094, 24366813, 36931259, 16713569]; EXO1 [HINT, Lit-BM-17; PMID 22222486, 33961781, 35271311]; FGD6 [HINT, IntAct; PMID 33961781, 36931259]; GREM1 [HPRD, Lit-BM-17, SPIKE; PMID 16545136, 17145710]; HDAC4 [HINT, IntAct; PMID 18045992, 23752268, 26496610, 33961781, 36931259]; HNRNPD [DOMINO, SPIKE; PMID 16902409, 17145710]; INPP5E [HINT, IntAct; PMID 33961781, 35271311, 36931259]; KIF5B [HINT, Lit-BM-17; PMID 11969417, 33961781, 35271311, 36931259, 17979178]; KLC3 [HINT, HPRD, Lit-BM-17; PMID 11969417, 33961781, 17979178]; KRT18 [HINT, HPRD; PMID 36931259, 9524113]; LRRK2 [HINT, IntAct; PMID 20642453, 23075850, 29541021]; MARK2 [HINT, IntAct; PMID 14676191, 16959763, 19553522, 19615732, 32707033, 33961781, 35271311, 36931259]; MARK3 [HINT, IntAct; PMID 14676191, 16959763, 32707033, 33961781, 35271311, 36931259]; MDM4 [HPRD, LMPID, SPIKE; PMID 16511560, 16227609, 16943424]; NEDD4L [HINT, IntAct; PMID 15677482, 33961781, 34294877, 36931259]; NR3C1 [HPRD, Lit-BM-17; PMID 11266503, 12730237, 9079630]; OPTN [HINT, InnateDB; PMID 21903422, 36931259]; PARD3 [HINT, HPRD, IntAct, SPIKE; PMID 14676191, 33961781, 35271311, 36931259, 17145710]; PARD6A [HPRD, SPIKE; PMID 14676191, 17145710]; PARD6B [HINT, HPRD, IntAct, SPIKE; PMID 14676191, 26496610, 17145710]; PRKD2 [HINT, IntAct, SPIKE; PMID 17962809, 33961781]; PTH1R [HPRD, SPIKE; PMID 12595070]
- Binding partners, no direction known: RELA [InnateDB, LMPID; PMID 16931600]; SIK3 [HINT, Wang; PMID 33961781, 36931259]; SNCA [HPRD, IntAct, Lit-BM-17; PMID 16096643, 24895406, 32814053]; SSX2IP [HINT, IntAct; PMID 33961781, 36931259]; TNFAIP3 [HINT, HPRD, Lit-BM-17; PMID 36931259, 8702721, 9299557, 19615732]; TSC1 [HINT, HPRD; PMID 33961781, 35271311, 12176984]; TSC2 [HINT, HPRD, IntAct, SPIKE; PMID 12438239, 33961781, 35271311]; [this gene product] [DIP, HINT, IntAct; PMID 17085597, 34294877]; ZFP36 [HPRD, Lit-BM-17; PMID 11886850]

Intercellular roles and location: intracellular
NetPath pathways: Alpha6 Beta4 Integrin; Androgen receptor (AR); Tumor necrosis factor (TNF) alpha

Target: YWHAH
Identifier: Q04917
Protein name: 14-3-3 protein eta